EC 2.6.1.1: aspartate transaminase (BRENDA) (part 2 of 8)

Protein in Rattus norvegicus: cytosolic and mitochondrial isozyme [Recasens 1980]; mitochondrial isozyme mAspAT [Zhou 1995, Mattingly 2000]; male Wistar rats; purified cytosolic isozyme [Okada 1995]; male Wistar rats; cytosolic and mitochondrial isozyme [Kato 1996]; Got2 (P00507) (purified premature mitochondrial isozyme pmAAT; Got2 (P00507): mature mitochondrial isozyme mAAT) [Artigues 1998]; studied in [Oses-Prieto 2003, Shanti 2004, Artigues 2006, Rakhmanova 2006a, Guidetti 2007, McKenna 2006, Artun 2010, Rasool 2020, Jia 2017, Zareei 2017]; Got2 (P00507) [Katayama 2011]
Reaction and mechanism in Rattus norvegicus: L-aspartate + 2-oxoglutarate = oxaloacetate + L-glutamate (bi bi ping pong reaction kinetic) [Recasens 1980]
Natural substrates and products in Rattus norvegicus: L-aspartate + 2-oxoglutarate -> oxaloacetate + L-glutamate [Recasens 1980, Okada 1995, Kato 1996, Mattingly 2000, Artigues 1998, Rasool 2020, Zareei 2017]; L-aspartate + 2-oxoglutarate -> oxaloacetate + L-glutamate (anti-enzyme antibodies selectively inhibit the uptake of oleate in 3T3-L1 adipocytes by 31-55%, but only poorly in fibroblasts, the antibodies have no effect on uptake of 2-deoxyglucose and octanoate) [Zhou 1995]; L-aspartate + 2-oxoglutarate -> oxaloacetate + L-glutamate (hyperprolinemia type II is an autosomal recessive disorder caused by severe deficiency of enzyme DELTA1-pyrroline-5-carboxylic acid dehydrogenase leading to tissue accumulation of proline. Proline has direct inhibitory effect on aspartate transaminase activity of different brain regions leading to lesser synthesis of glutamate thereby causing neurological dysfunctions) [Shanti 2004]; L-aspartate + 2-oxoglutarate <=> oxaloacetate + L-glutamate [Jia 2017]
Substrates and products in Rattus norvegicus: 2,4-diaminobutyric acid + 2-oxoglutarate -> ? [Recasens 1980]; 2-aminohexanedioic acid + 2-oxoglutarate -> 2-oxohexanedioic acid + L-glutamate (i.e. alpha-aminoadipic acid) [Recasens 1980]; L-aspartate + 2-oxoglutarate -> oxaloacetate + L-glutamate (best amino acid donor of cytosolic enzyme) [Recasens 1980]; L-cysteic acid + 2-oxoglutarate -> 2-oxo-3-sulfopropionate + L-glutamate (i.e. 2-amino-2-sulfopropionate) [Recasens 1980]; L-cysteine sulfinic acid + 2-oxoglutarate -> 2-oxo-3-sulfinopropionic acid + L-glutamate (best amino acid donor for mitochondrial enzyme) [Recasens 1980]; L-tryptophan + 2-oxoglutarate -> 3-indole-2-oxopropionic acid + L-glutamate [Recasens 1980]; L-aspartate + 2-oxoglutarate -> oxaloacetate + L-glutamate [Zhou 1995, Rakhmanova 2006a, Guidetti 2007, McKenna 2006, Artun 2010]; L-kynurenine + ? -> kynurenic acid + ? [Guidetti 2007]
Cofactors in Rattus norvegicus: pyridoxal 5'-phosphate (a pyridoxal 5'-phosphate protein) [Okada 1995, Kato 1996, Artigues 1998]; pyridoxal 5'-phosphate [Oses-Prieto 2003, Jia 2017, Zareei 2017]
Activators (+) in Rattus norvegicus: intramitochondrial chaperone homologues GroEL and GroES can facilitate the folding of nascent premature mitochondrial isoform pmAspAT in rabbit reticulocyte lysate under conditions where it otherwise would not, GroEL alone inhibits the import into mitochondria, which is reversed by GroES [Mattingly 2000]; cytosolic Hsp70, from bovine brain, protein exclusively binds to the mitochondrial isozyme, regulatory function [Artigues 1998]; aconitate (activating effect on the activity of the cytoplasmic enzyme form) [Rakhmanova 2006a]; malate (5 mM) [McKenna 2006]; ethanol (binge ethanol treatment causes significant increase in blood plasma AST activity) [Artun 2010]; carnosine treatment alone does not alter blood plasma AST activity [Artun 2010]; cobalt nanoparticle (cobalt nanoparticles with particle size less than 50 nm significantly activate the enzyme in the serum, liver, and kidney of rats at concentration-dependent order with a maximum activation of 175% at 10 mM) [Rasool 2020]
Inhibitors (-) in Rattus norvegicus: 2-oxoglutarate (competitive to cysteine sulfinic acid or aspartate) [Recasens 1980]; gamma-Acetylenic GABA [Recasens 1980]; L-aspartate (weak, competitive against 2-oxoglutarate) [Recasens 1980]; L-cysteine sulfinic acid (weak, competitive to 2-oxoglutarate) [Recasens 1980]; L-cysteinic acid [Recasens 1980]; L-serine O-sulfate (inhibition of cytosolic enzyme, no inhibition of mitochondrial enzyme) [Recasens 1980]; no inhibition by dipropylacetic acid, vinyl-GABA [Recasens 1980]; aminoguanidine (competes with the enzyme for pyridoxal 5'-phosphate, forms complexes with pyridoxal 5'-phosphate, 70% enzyme inhibition at 1 mM) [Okada 1995]; 2-oxoglutaconate (2-oxoglutarate protects against inhibition, L-glutamate enhances the inhibitory effect; 30% inhibition at 25°C, pH 7.2, 10 mM, after 2 h; cytosolic and mitochondrial isozymes) [Kato 1996]; Pro (hyperprolinemia type II is an autosomal recessive disorder caused by severe deficiency of enzyme DELTA1-pyrroline-5-carboxylic acid dehydrogenase leading to tissue accumulation of proline. Proline has direct inhibitory effect on aspartate transaminase activity of different brain regions leading to lesser synthesis of glutamate thereby causing neurological dysfunctions) [Shanti 2004]; fumarate [Rakhmanova 2006a]; isocitrate [Rakhmanova 2006a]; L-aspartate [Rakhmanova 2006a]; L-glutamate [Rakhmanova 2006a]; L-glutamine [Rakhmanova 2006a]; succinate [Rakhmanova 2006a]; alpha-aminoadipate (IC50: 1.5 mM) [Guidetti 2007]; aspartate (IC50: 0.3 mM) [Guidetti 2007]; glutamate (IC50: 0.9 mM) [Guidetti 2007]; insensitive to glutamine [Guidetti 2007]; quisqualate (6 mM, 90% inhibition) [Guidetti 2007]; L-glutamate (5 mM, significant inhibition) [McKenna 2006]; MgCl2 (2 mM) [McKenna 2006]; palmitate (0.1 mM) [McKenna 2006]; aminooxyacetic acid hemihydrochloride (inhibitor of C-S lyase, reduces renal injuries due to cisplatin in rats. On day 5 following a bolus cisplatin injection, in vivo nephrotoxic potentials are in the decreasing order of species rats > mice, rabbits, based on body surface. The levels of renal Pt residue at the nephrotoxic dose are in order of rabbits > rats > mice. The activity of endogenous basal mitochondrial aspartate aminotransferase, one of the C-S lyases, in the renal cortex of naive animals is rats > mice, rabbits. Expression of mitochondrial C-S lyase in the kidney is observed at approximately 37 kDa in all five species used. In in vitro studies, the cytotoxicity of cisplatin is dependent on the expression level of C-S lyase mRNA in the respective renal cells) [Katayama 2011]
Inhibitors (-) in Rattus norvegicus: (2-chloro-6-[[(3,5-dimethyl-4H-1,2,4-triazol-4-yl)imino-kappaN]methyl]phenolato-kappaO)(2-[[(3-methyl-4H-1,2,4-triazol-4-yl)imino-kappaN]methyl]phenolato-kappaO)copper [Jia 2017]; (2-[[(3,5-dimethyl-4H-1,2,4-triazol-4-yl)imino-kappaN]methyl]phenolato-kappaO)(2-hydroxyethyl)(2-[[(3-methyl-4H-1,2,4-triazol-4-yl)imino-kappaN]methyl]phenolato-kappaO)cuprate(1-) [Jia 2017]; aqua[2-([[3-bromo-6-(hydroxy-kappaO)cyclohexa-2,4-dien-1-yl]methylidene]amino-kappaN)benzoato(2-)-kappaO]cuprate(1-) [Jia 2017]; aqua[2-([[3-chloro-6-(hydroxy-kappaO)cyclohexa-2,4-dien-1-yl]methylidene]amino-kappaN)benzoato(2-)-kappaO]cuprate(1-) [Jia 2017]; bis[4-chloro-2-[(phenylimino-kappaN)methyl]phenolato-kappaO]copper [Jia 2017]; bis[4-nitro-2-[(phenylimino-kappaN)methyl]phenolato-kappaO]copper [Jia 2017]; Cu2+ [Jia 2017]; diaqua[2-chloro-6-[[(3,5-dimethyl-4H-1,2,4-triazol-4-yl)imino-kappaN]methyl]-4-(hydroxymethyl)phenolato-kappaO](2-[[(3-methyl-4H-1,2,4-triazol-4-yl)imino-kappaN]methyl]phenolato-kappaO)copper [Jia 2017]; diaqua[3-([[2-(carboxy-kappaO)phenyl]imino-kappaN]methyl)-4-(hydroxy-kappaO)cyclohexa-1,5-dien-1-yl](hydroxy)oxoammoniumato(2-)copper [Jia 2017]; protein-binding copper complex 10 [Jia 2017]; protein-binding copper complex 11 [Jia 2017]; protein-binding copper complex 9 [Jia 2017]; hesperidin [Zareei 2017]; hesperitin [Zareei 2017]
Ki in Rattus norvegicus: 0.96 mM for 2-oxoglutarate (cytosolic isozyme, pH 8.6, versus cysteinic acid) [Recasens 1980]; 1.9 mM for 2-oxoglutarate (mitochondrial isozyme, pH 8.6, versus L-aspartate) [Recasens 1980]; 2.5 mM for 2-oxoglutarate (mitochondrial isozyme, pH 8.6, versus cysteinic acid) [Recasens 1980]; 5.1 mM for L-cysteinic acid (cytosolic isozyme, pH 8.6, versus 2-oxoglutarate) [Recasens 1980]; 17 mM for 2-oxoglutarate (cytosolic isozyme, pH 8.6, versus L-aspartate) [Recasens 1980]; 21 mM for aspartate (cytosolic isozyme, pH 8.6, versus 2-oxoglutarate) [Recasens 1980]; 26 mM for L-cysteinic acid (mitochondrial isozyme, pH 8.6, versus 2-oxoglutarate) [Recasens 1980]; 263 mM for aspartate (mitochondrial isozyme, pH 8.6, versus 2-oxoglutarate) [Recasens 1980]; 1.6 mM for L-aspartate (cytoplasmic enzyme) [Rakhmanova 2006a]; 1.8 mM for L-glutamate (mitochondrial enzyme) [Rakhmanova 2006a]; 1.9 mM for L-aspartate (mitochondrial enzyme) [Rakhmanova 2006a]; 2.4 mM for L-glutamate (cytoplasmic enzyme) [Rakhmanova 2006a]; 2.6 mM for L-glutamine (mitochondrial enzyme) [Rakhmanova 2006a]; 3.7 mM for L-glutamine (cytoplasmic enzyme) [Rakhmanova 2006a]; 4.1 mM for succinate (mitochondrial enzyme) [Rakhmanova 2006a]; 5.7 mM for succinate (cytoplasmic enzyme) [Rakhmanova 2006a]; 6.6 mM for isocitrate (cytoplasmic enzyme) [Rakhmanova 2006a]; 8.4 mM for fumarate (cytoplasmic enzyme) [Rakhmanova 2006a]
IC50 in Rattus norvegicus: 0.3 mM for aspartate (IC50: 0.3 mM) [Guidetti 2007]; 0.9 mM for glutamate (IC50: 0.9 mM) [Guidetti 2007]; 1.5 mM for alpha-aminoadipate (IC50: 1.5 mM) [Guidetti 2007]; 0.0036 mM for (2-[[(3,5-dimethyl-4H-1,2,4-triazol-4-yl)imino-kappaN]methyl]phenolato-kappaO)(2-hydroxyethyl)(2-[[(3-methyl-4H-1,2,4-triazol-4-yl)imino-kappaN]methyl]phenolato-kappaO)cuprate(1-) (at pH 7.5 and 37°C) [Jia 2017]; 0.0072 mM for (2-chloro-6-[[(3,5-dimethyl-4H-1,2,4-triazol-4-yl)imino-kappaN]methyl]phenolato-kappaO)(2-[[(3-methyl-4H-1,2,4-triazol-4-yl)imino-kappaN]methyl]phenolato-kappaO)copper (at pH 7.5 and 37°C) [Jia 2017]; 0.008 mM for Cu2+ (at pH 7.5 and 37°C) [Jia 2017]; 0.008 mM for protein-binding copper complex 11 (at pH 7.5 and 37°C) [Jia 2017]; 0.012 mM for bis[4-chloro-2-[(phenylimino-kappaN)methyl]phenolato-kappaO]copper (at pH 7.5 and 37°C) [Jia 2017]; 0.017 mM for bis[4-nitro-2-[(phenylimino-kappaN)methyl]phenolato-kappaO]copper (at pH 7.5 and 37°C) [Jia 2017]; 0.053 mM for diaqua[2-chloro-6-[[(3,5-dimethyl-4H-1,2,4-triazol-4-yl)imino-kappaN]methyl]-4-(hydroxymethyl)phenolato-kappaO](2-[[(3-methyl-4H-1,2,4-triazol-4-yl)imino-kappaN]methyl]phenolato-kappaO)copper (at pH 7.5 and 37°C) [Jia 2017]; 0.072 mM for diaqua[3-([[2-(carboxy-kappaO)phenyl]imino-kappaN]methyl)-4-(hydroxy-kappaO)cyclohexa-1,5-dien-1-yl](hydroxy)oxoammoniumato(2-)copper (at pH 7.5 and 37°C) [Jia 2017]; 0.078 mM for aqua[2-([[3-bromo-6-(hydroxy-kappaO)cyclohexa-2,4-dien-1-yl]methylidene]amino-kappaN)benzoato(2-)-kappaO]cuprate(1-) (at pH 7.5 and 37°C) [Jia 2017]; 0.089 mM for aqua[2-([[3-chloro-6-(hydroxy-kappaO)cyclohexa-2,4-dien-1-yl]methylidene]amino-kappaN)benzoato(2-)-kappaO]cuprate(1-) (at pH 7.5 and 37°C) [Jia 2017]; 1 mM for protein-binding copper complex 10 (at pH 7.5 and 37°C) [Jia 2017]; 1 mM for protein-binding copper complex 9 (at pH 7.5 and 37°C) [Jia 2017]; 0.08529 mM for hesperitin (at pH 7.4 and 37°C) [Zareei 2017]; 0.1103 mM for hesperidin (at pH 7.4 and 37°C) [Zareei 2017]
KM in Rattus norvegicus: 0.35 mM for L-aspartate (cytoplasmic enzyme) [Rakhmanova 2006a]; 0.75 mM for L-aspartate (mitochondrial enzyme) [Rakhmanova 2006a]; 1.25 mM for 2-oxoglutarate (cytoplasmic enzyme) [Rakhmanova 2006a]; 1.75 mM for 2-oxoglutarate (mitochondrial enzyme) [Rakhmanova 2006a]; 0.724 mM for L-kynurenine (at pH 7.4) [Guidetti 2007]; 1.47 mM for 2-oxoglutarate (enzyme from nonsynaptic mitochondrion, pH 7.8, 30°C) [McKenna 2006]; 1.95 mM for 2-oxoglutarate (enzyme from synaptic mitochondrion, pH 7.8, 30°C) [McKenna 2006]
Specific activity in Rattus norvegicus: 202 µmol/min/mg (purified mitochondrial isozyme) [Recasens 1980]; 215 µmol/min/mg (purified cytosolic isozyme) [Recasens 1980]; 22.37 µmol/min/mg (mitochondrial enzyme) [Rakhmanova 2006a]; 48.45 µmol/min/mg (cytoplasmic enzyme) [Rakhmanova 2006a]; 0.00000967 µmol/min/mg (enzyme from homogenate) [Guidetti 2007]; 0.00875 µmol/min/mg (after 905fold purification) [Guidetti 2007]
Localisation in Rattus norvegicus: cytosol [Recasens 1980, Shanti 2004]; mitochondrion [Recasens 1980, Shanti 2004, Artigues 2006, Rakhmanova 2006a, Guidetti 2007, McKenna 2006]; membrane [Zhou 1995]; mitochondrion (mitochondrial isoenzyme) [Zhou 1995, Kato 1996, Artigues 1998]; plasma membrane [Zhou 1995]; cytosol (cytosolic isoenzyme) [Okada 1995, Kato 1996]; mitochondrion (mature mAspAT and premature pmAspAT forms of the isozyme) [Mattingly 2000]; mitochondrion (mature isozyme mAAT) [Artigues 1998]; cytosolic and mitochondrial isozymes bind differently to the 70 kDa heat shock protein Hsp70, which regulates the folding and aggregation process of polypeptides, sequence and distribution of Hsp70-binding regions allow the classification of isozymes into a phylogenetic tree, overview [Artigues 1998]; cytoplasm [Rakhmanova 2006a]
Source tissue in Rattus norvegicus: brain [Recasens 1980, Guidetti 2007, McKenna 2006]; adipocyte (differentiated from 3T3-L1 fibroblasts) [Zhou 1995]; fibroblast (3T3-L1 cells, low activity) [Zhou 1995]; liver [Zhou 1995, Okada 1995, Rakhmanova 2006a, Rasool 2020, Zareei 2017]; kidney [Kato 1996, Rasool 2020]; liver (premature and mature mitochondrial isozyme) [Artigues 1998]; cerebellum [Shanti 2004]; medulla oblongata [Shanti 2004]; olfactory lobe [Shanti 2004]; blood plasma [Artun 2010]; serum [Rasool 2020]; hepatocyte [Jia 2017]
Subunits in Rattus norvegicus: dimer (2 * 43400, mitochondrial isozyme, SDS-PAGE) [Recasens 1980]; dimer (2 * 41000, cytosolic isozyme, SDS-PAGE) [Recasens 1980]; x * 43000, SDS-PAGE [Zhou 1995]; x * 47000, premature mitochondrial isozyme pmAspAT, SDS-PAGE [Mattingly 2000]; x * 47680, calculated from amino acid sequence [Jia 2017]
Molecular weight in Rattus norvegicus: 41000 Da (2 * 41000, cytosolic isozyme, SDS-PAGE) [Recasens 1980]; 43400 Da (2 * 43400, mitochondrial isozyme, SDS-PAGE) [Recasens 1980]; 84000 Da (cytosolic isozyme, gel filtration) [Recasens 1980]; 86000 Da (mitochondrial isozyme, gel filtration) [Recasens 1980]; 43000 Da (x * 43000, SDS-PAGE) [Zhou 1995]; 47000 Da (x * 47000, premature mitochondrial isozyme pmAspAT, SDS-PAGE) [Mattingly 2000]; 44600 Da (SDS-PAGE) [Artigues 2006]; 92000 Da (mitochondrial form, SDS-PAGE) [Rakhmanova 2006a]; 98000 Da (cytoplasmic form, SDS-PAGE) [Rakhmanova 2006a]
pH optimum in Rattus norvegicus: 8.5-10 (cytosolic enzyme) [Recasens 1980]; 8.7 (mitochondrial enzyme) [Recasens 1980]; 7 (assay at) [Artigues 1998]; 6.8 (mitochondrial form) [Rakhmanova 2006a]; 7.5 (cytoplasmic form) [Rakhmanova 2006a]; 8 [Guidetti 2007]
pH range in Rattus norvegicus: 7.4-10 (pH 7.4: 60% of activity maximum, pH 8.5-10.0: activity maximum, cytosolic enzyme) [Recasens 1980]; 7.4-8.7 (pH 7.4: 95% of activity maximum, pH 8.7: activity maximum, mitochondrial enzyme) [Recasens 1980]
Temperature optimum in Rattus norvegicus: 37 °C (assay at) [Artigues 1998]
pI in Rattus norvegicus: 5.7 (cytoslic isozyme) [Recasens 1980]; 9.1 (mitochondrial isozyme) [Recasens 1980]; 9.6 (pmAspAT) [Mattingly 2000]; 9.1 (calculated from amino acid sequence) [Jia 2017]
pH stability in Rattus norvegicus: 2 (irreversibly destroyed below) [Recasens 1980]; 3.3 (1 h, 10% loss of activity of cytoplasmic enzyme, 40% loss of activity of mitochondrial enzyme) [Recasens 1980]; 12 (irreversibly destroyed above) [Recasens 1980]
Thermal stability in Rattus norvegicus: cysteine sulfinic acid protects against heat inactivation [Recasens 1980]; 50 °C (15 min, 10% loss of activity for the mitochondrial isozyme, 80% loss of activity with aspartate for the cytosolic isozyme) [Recasens 1980]; 70 °C (15 min, mitochondrial enzyme completely destroyed) [Recasens 1980]
Stability in Rattus norvegicus: cysteinic acid protects the cytosolic isoform against thermal denaturation, not aspartate or 2-oxoglutarate [Recasens 1980]; enzyme is stabilized by the intramitochondrial chaperone homologues GroEL and GroES [Mattingly 2000]
Cloning in Rattus norvegicus: cloning of a liver cDNA fragment, nucleotides 1-419, into a plasmid for production of cRNA probes [Zhou 1995]
Purification in Rattus norvegicus: mitochondrial and cytosolic isozymes [Recasens 1980]; mitochondrial isozyme [Zhou 1995]; differential centrifugation, Sephadex G-25 gel filtration, DEAE cellulose ion exchange chromatography, and Sephadex G-150 gel filtration [Rakhmanova 2006a]; DEAE-Sepharose column chromatography and Phenyl-Sepharose column chromatography [Guidetti 2007]; SP-Sepharose column chromatography [Jia 2017]
Renaturation in Rattus norvegicus: guanidinium hydrochloride denatured premature form pmAspAT cannot refold at 30°C, but refolds rapidly in presence of the intramitochondrial chaperone homologues GroEL and GroES [Mattingly 2000]; unfolding in 6 M guanidine hydrochloride for different periods of time. Reactivation of equilibrium-unfolded mAAT is sigmoidal, reactivation of the short term unfolded protein displays a double exponential behavior consistent with the presence of fast and slow refolding species. The presence of coenzyme does not perturb the kinetics or pathway of refolding. Covalently attached PLP slows down the interconversion between fast and slow folding populations of unfolded states. Additional structural rearrangements occurring both in the unfolded state and in populations of folding intermediates along the folding pathway [Oses-Prieto 2003]
Application in Rattus norvegicus: medicine (the inhibitor of C-S lyase, aminooxyacetic acid hemihydrochloride, reduces renal injuries due to cisplatin in rats. On day 5 following a bolus cisplatin injection, in vivo nephrotoxic potentials are in the decreasing order of species rats > mice, rabbits, based on body surface. The levels of renal Pt residue at the nephrotoxic dose are in order of rabbits > rats > mice. The activity of endogenous basal mitochondrial aspartate aminotransferase, one of the C-S lyases, in the renal cortex of naive animals is rats > mice, rabbits. Expression of mitochondrial C-S lyase in the kidney is observed at approximately 37 kDa in all five species used. In in vitro studies, the cytotoxicity of cisplatin is dependent on the expression level of C-S lyase mRNA in the respective renal cells) [Katayama 2011]
Names used in Rattus norvegicus: AspAT [Zhou 1995, Kato 1996]; AST [Shanti 2004, Artun 2010, Katayama 2011, Jia 2017, Zareei 2017]; AAT [Artigues 2006, Guidetti 2007, McKenna 2006]; aspartate aminotransferase [Artigues 2006, Rakhmanova 2006a, Guidetti 2007, McKenna 2006, Rasool 2020, Jia 2017, Zareei 2017]; AsAT [Rakhmanova 2006a, Rasool 2020]; KAT IV [Guidetti 2007]; L-aspartate:2-oxoglutarate aminotransferase [McKenna 2006]; C-S lyase [Katayama 2011]; GOT [Katayama 2011]

Protein in Homo sapiens: cytosolic isozyme [Vessal 1995]; studied in [Totan 2006, Paknejad 2006, Harenberg 2006, Tordjman 2007, Guidetti 2007, Chang 2005, Khedmat 2007]; GOT1L1 (Q8NHS2) [Donini 2009]; GOT1 (P17174) [Yang 2016, Holt 2018, Anglin 2018]; GOT2 (P00505) [Jiang 2016, Zou 2014]
Natural substrates and products in Homo sapiens: L-aspartate + 2-oxoglutarate -> oxaloacetate + L-glutamate [Vessal 1995, Holt 2018, Anglin 2018]
Substrates and products in Homo sapiens: L-aspartate + 2-oxoglutarate <=> oxaloacetate + L-glutamate [Vessal 1995]; L-aspartate + 2-oxoglutarate -> oxaloacetate + L-glutamate [Tordjman 2007, Guidetti 2007, Chang 2005, Donini 2009]; L-kynurenine + ? -> kynurenic acid + ? [Guidetti 2007]
Cofactors in Homo sapiens: pyridoxal 5'-phosphate [Holt 2018]
Activators (+) in Homo sapiens: rosiglitazone (10 nM, stimulates activity) [Tordjman 2007]
Inhibitors (-) in Homo sapiens: Maleate (78% inhibition of cytosolic isozyme at 4 mM, competitive to 2-oxoglutarate) [Vessal 1995]; 4-(1H-indol-4-yl)-N-phenylpiperazine-1-carboxamide [Holt 2018, Anglin 2018]; 1-(2,4-dichlorophenyl)-3-[2-(1H-indol-3-yl)ethyl]urea [Anglin 2018]; 1-(4-chlorophenyl)-3-[2-(1H-indol-3-yl)ethyl]urea [Anglin 2018]; 1-biphenyl-2-yl-3-[2-(1H-indol-3-yl)ethyl]urea [Anglin 2018]; 1-[2-(1H-indol-3-yl)ethyl]-3-phenylurea [Anglin 2018]; 1-[2-(1H-indol-3-yl)ethyl]-3-[3-(trifluoromethyl)phenyl]urea [Anglin 2018]; 1-[2-(1H-indol-3-yl)ethyl]-3-[4-(trifluoromethyl)phenyl]urea [Anglin 2018]; 4-(1H-indazol-4-yl)-N-phenylpiperazine-1-carboxamide [Anglin 2018]; 4-(1H-indol-4-yl)-N-(2-methylphenyl)piperazine-1-carboxamide [Anglin 2018]; 4-(1H-indol-4-yl)-N-(3-methylphenyl)piperazine-1-carboxamide [Anglin 2018]; 4-(1H-indol-4-yl)-N-(3-phenoxyphenyl)piperazine-1-carboxamide [Anglin 2018]; 4-(1H-indol-4-yl)-N-(4-methylphenyl)piperazine-1-carboxamide [Anglin 2018]; 4-(1H-indol-4-yl)-N-(propan-2-yl)piperazine-1-carboxamide [Anglin 2018]; 4-(1H-indol-4-yl)-N-(pyridazin-4-yl)piperazine-1-carboxamide [Anglin 2018]; 4-(1H-indol-4-yl)-N-(pyridin-3-yl)piperazine-1-carboxamide [Anglin 2018]; 4-(1H-indol-4-yl)-N-(pyrimidin-5-yl)piperazine-1-carboxamide [Anglin 2018]; 4-(1H-indol-4-yl)-N-[2-(trifluoromethyl)phenyl]piperazine-1-carboxamide [Anglin 2018]; 4-(1H-indol-4-yl)-N-[3-(methylcarbamoyl)phenyl]piperazine-1-carboxamide [Anglin 2018]; 4-(1H-indol-4-yl)-N-[3-(trifluoromethyl)phenyl]piperazine-1-carboxamide [Anglin 2018]; 4-(1H-indol-4-yl)-N-[4-(methylcarbamoyl)phenyl]piperazine-1-carboxamide [Anglin 2018]; 4-(1H-indol-4-yl)-N-[4-(trifluoromethyl)phenyl]piperazine-1-carboxamide [Anglin 2018]; 4-(3-methoxyphenyl)-N-phenylpiperazine-1-carboxamide [Anglin 2018]; 4-(5-methyl-1H-indol-4-yl)-N-phenylpiperazine-1-carboxamide [Anglin 2018]; 4-(6-chloro-1H-indol-4-yl)-N-phenylpiperazine-1-carboxamide [Anglin 2018]; 4-(6-methyl-1H-indol-4-yl)-N-phenylpiperazine-1-carboxamide [Anglin 2018]; 4-(7-chloro-1H-indol-4-yl)-N-phenylpiperazine-1-carboxamide [Anglin 2018]; 4-(7-methyl-1H-indol-4-yl)-N-phenylpiperazine-1-carboxamide [Anglin 2018]; 4-(methylsulfonyl)-N-phenylpiperazine-1-carboxamide [Anglin 2018]; 4-acetyl-N-phenylpiperazine-1-carboxamide [Anglin 2018]; N,4-diphenylpiperazine-1-carboxamide [Anglin 2018]; N-(1,3-benzothiazol-5-yl)-4-(1H-indol-4-yl)piperazine-1-carboxamide [Anglin 2018]; N-(2,4-dichlorophenyl)-4-(1H-indol-4-yl)piperazine-1-carboxamide [Anglin 2018]; N-(2-chlorophenyl)-4-(1H-indol-4-yl)piperazine-1-carboxamide [Anglin 2018]
Inhibitors (-) in Homo sapiens: N-(3,5-dichlorophenyl)-4-(1H-indol-4-yl)piperazine-1-carboxamide [Anglin 2018]; N-(3-chlorophenyl)-4-(1H-indol-4-yl)piperazine-1-carboxamide [Anglin 2018]; N-(4-benzoylphenyl)-4-(1H-indol-4-yl)piperazine-1-carboxamide [Anglin 2018]; N-(4-chlorophenyl)-4-(1H-indol-4-yl)piperazine-1-carboxamide [Anglin 2018]; N-phenyl-4-(propan-2-yl)piperazine-1-carboxamide [Anglin 2018]; N-phenyl-4-(pyridin-4-yl)piperazine-1-carboxamide [Anglin 2018]; N-phenyl-4-(quinolin-5-yl)piperazine-1-carboxamide [Anglin 2018]
Ki in Homo sapiens: 1.72 mM for Maleate (cytosolic isozyme, pH 6.8, 37°C) [Vessal 1995]
IC50 in Homo sapiens: 0.0113 mM for 4-(1H-indol-4-yl)-N-phenylpiperazine-1-carboxamide (at pH 7.4 and 37°C) [Holt 2018]; 0.0082 mM for N-(4-chlorophenyl)-4-(1H-indol-4-yl)piperazine-1-carboxamide (at 37°C, pH not specified in the publication) [Anglin 2018]; 0.014 mM for 4-(1H-indol-4-yl)-N-[3-(trifluoromethyl)phenyl]piperazine-1-carboxamide (at 37°C, pH not specified in the publication) [Anglin 2018]; 0.016 mM for 4-(1H-indol-4-yl)-N-[4-(trifluoromethyl)phenyl]piperazine-1-carboxamide (at 37°C, pH not specified in the publication) [Anglin 2018]; 0.022 mM for N-(3,5-dichlorophenyl)-4-(1H-indol-4-yl)piperazine-1-carboxamide (at 37°C, pH not specified in the publication) [Anglin 2018]; 0.032 mM for 1-(2,4-dichlorophenyl)-3-[2-(1H-indol-3-yl)ethyl]urea (at 37°C, pH not specified in the publication) [Anglin 2018]; 0.034 mM for 1-biphenyl-2-yl-3-[2-(1H-indol-3-yl)ethyl]urea (at 37°C, pH not specified in the publication) [Anglin 2018]; 0.036 mM for 1-(4-chlorophenyl)-3-[2-(1H-indol-3-yl)ethyl]urea (at 37°C, pH not specified in the publication) [Anglin 2018]; 0.039 mM for 1-[2-(1H-indol-3-yl)ethyl]-3-[4-(trifluoromethyl)phenyl]urea (at 37°C, pH not specified in the publication) [Anglin 2018]; 0.039 mM for 4-(1H-indol-4-yl)-N-(3-phenoxyphenyl)piperazine-1-carboxamide (at 37°C, pH not specified in the publication) [Anglin 2018]; 0.041 mM for 4-(7-methyl-1H-indol-4-yl)-N-phenylpiperazine-1-carboxamide (at 37°C, pH not specified in the publication) [Anglin 2018]; 0.043 mM for N-(4-benzoylphenyl)-4-(1H-indol-4-yl)piperazine-1-carboxamide (at 37°C, pH not specified in the publication) [Anglin 2018]; 0.046 mM for 4-(6-chloro-1H-indol-4-yl)-N-phenylpiperazine-1-carboxamide (at 37°C, pH not specified in the publication) [Anglin 2018]; 0.052 mM for N-(3-chlorophenyl)-4-(1H-indol-4-yl)piperazine-1-carboxamide (at 37°C, pH not specified in the publication) [Anglin 2018]; 0.056 mM for N-(2,4-dichlorophenyl)-4-(1H-indol-4-yl)piperazine-1-carboxamide (at 37°C, pH not specified in the publication) [Anglin 2018]; 0.062 mM for 1-[2-(1H-indol-3-yl)ethyl]-3-[3-(trifluoromethyl)phenyl]urea (at 37°C, pH not specified in the publication) [Anglin 2018]; 0.076 mM for N-(1,3-benzothiazol-5-yl)-4-(1H-indol-4-yl)piperazine-1-carboxamide (at 37°C, pH not specified in the publication) [Anglin 2018]; 0.085 mM for 4-(1H-indol-4-yl)-N-phenylpiperazine-1-carboxamide (at 37°C, pH not specified in the publication) [Anglin 2018]; 0.1 mM for 1-[2-(1H-indol-3-yl)ethyl]-3-phenylurea (IC50 above 0.1 mM, at 37°C, pH not specified in the publication) [Anglin 2018]
IC50 in Homo sapiens: 0.1 mM for 4-(1H-indazol-4-yl)-N-phenylpiperazine-1-carboxamide (IC50 above 0.1 mM, at 37°C, pH not specified in the publication) [Anglin 2018]; 0.1 mM for 4-(1H-indol-4-yl)-N-(2-methylphenyl)piperazine-1-carboxamide (IC50 above 0.1 mM, at 37°C, pH not specified in the publication) [Anglin 2018]; 0.1 mM for 4-(1H-indol-4-yl)-N-(3-methylphenyl)piperazine-1-carboxamide (IC50 above 0.1 mM, at 37°C, pH not specified in the publication) [Anglin 2018]; 0.1 mM for 4-(1H-indol-4-yl)-N-(4-methylphenyl)piperazine-1-carboxamide (IC50 above 0.1 mM, at 37°C, pH not specified in the publication) [Anglin 2018]; 0.1 mM for 4-(1H-indol-4-yl)-N-(propan-2-yl)piperazine-1-carboxamide (IC50 above 0.1 mM, at 37°C, pH not specified in the publication) [Anglin 2018]; 0.1 mM for 4-(1H-indol-4-yl)-N-(pyridazin-4-yl)piperazine-1-carboxamide (IC50 above 0.1 mM, at 37°C, pH not specified in the publication) [Anglin 2018]; 0.1 mM for 4-(1H-indol-4-yl)-N-(pyridin-3-yl)piperazine-1-carboxamide (IC50 above 0.1 mM, at 37°C, pH not specified in the publication) [Anglin 2018]; 0.1 mM for 4-(1H-indol-4-yl)-N-(pyrimidin-5-yl)piperazine-1-carboxamide (IC50 above 0.1 mM, at 37°C, pH not specified in the publication) [Anglin 2018]; 0.1 mM for 4-(1H-indol-4-yl)-N-[2-(trifluoromethyl)phenyl]piperazine-1-carboxamide (IC50 above 0.1 mM, at 37°C, pH not specified in the publication) [Anglin 2018]; 0.1 mM for 4-(1H-indol-4-yl)-N-[3-(methylcarbamoyl)phenyl]piperazine-1-carboxamide (IC50 above 0.1 mM, at 37°C, pH not specified in the publication) [Anglin 2018]; 0.1 mM for 4-(1H-indol-4-yl)-N-[4-(methylcarbamoyl)phenyl]piperazine-1-carboxamide (IC50 above 0.1 mM, at 37°C, pH not specified in the publication) [Anglin 2018]; 0.1 mM for 4-(3-methoxyphenyl)-N-phenylpiperazine-1-carboxamide (IC50 above 0.1 mM, at 37°C, pH not specified in the publication) [Anglin 2018]; 0.1 mM for 4-(5-methyl-1H-indol-4-yl)-N-phenylpiperazine-1-carboxamide (IC50 above 0.1 mM, at 37°C, pH not specified in the publication) [Anglin 2018]; 0.1 mM for 4-(6-methyl-1H-indol-4-yl)-N-phenylpiperazine-1-carboxamide (IC50 above 0.1 mM, at 37°C, pH not specified in the publication) [Anglin 2018]; 0.1 mM for 4-(7-chloro-1H-indol-4-yl)-N-phenylpiperazine-1-carboxamide (IC50 above 0.1 mM, at 37°C, pH not specified in the publication) [Anglin 2018]; 0.1 mM for 4-(methylsulfonyl)-N-phenylpiperazine-1-carboxamide (IC50 above 0.1 mM, at 37°C, pH not specified in the publication) [Anglin 2018]; 0.1 mM for 4-acetyl-N-phenylpiperazine-1-carboxamide (IC50 above 0.1 mM, at 37°C, pH not specified in the publication) [Anglin 2018]
IC50 in Homo sapiens: 0.1 mM for N,4-diphenylpiperazine-1-carboxamide (IC50 above 0.1 mM, at 37°C, pH not specified in the publication) [Anglin 2018]; 0.1 mM for N-(2-chlorophenyl)-4-(1H-indol-4-yl)piperazine-1-carboxamide (IC50 above 0.1 mM, at 37°C, pH not specified in the publication) [Anglin 2018]; 0.1 mM for N-phenyl-4-(propan-2-yl)piperazine-1-carboxamide (IC50 above 0.1 mM, at 37°C, pH not specified in the publication) [Anglin 2018]; 0.1 mM for N-phenyl-4-(pyridin-4-yl)piperazine-1-carboxamide (IC50 above 0.1 mM, at 37°C, pH not specified in the publication) [Anglin 2018]; 0.1 mM for N-phenyl-4-(quinolin-5-yl)piperazine-1-carboxamide (IC50 above 0.1 mM, at 37°C, pH not specified in the publication) [Anglin 2018]
KM in Homo sapiens: kinetics [Vessal 1995]; 2.06 mM for 2-oxoglutarate (cytosolic isozyme, pH 6.8, 37°C) [Vessal 1995]; 22.5 mM for L-aspartate (cytosolic isozyme, pH 6.8, 37°C) [Vessal 1995]
Specific activity in Homo sapiens: 15.25 units/l [Totan 2006]; 1.7 units/ml [Paknejad 2006]
Localisation in Homo sapiens: cytosol (cytosolic isoenzyme) [Vessal 1995]; cytosol [Tordjman 2007, Donini 2009]; mitochondrion [Guidetti 2007, Jiang 2016, Zou 2014]; cytoplasm [Yang 2016]
Source tissue in Homo sapiens: placenta [Vessal 1995]; saliva [Totan 2006]; crevicular fluid [Paknejad 2006]; blood [Harenberg 2006, Khedmat 2007]; adipocyte [Tordjman 2007]; brain [Guidetti 2007]; liver [Chang 2005]; BT-549 cell [Yang 2016]; MDA-MB-231 cell [Yang 2016]; MDA-MB-436 cell [Yang 2016]; colonic cancer cell [Holt 2018]; DLD-1 cell [Holt 2018]; pancreatic cancer cell [Holt 2018]; PaTu-8902 cell [Holt 2018]; pancreatic ductal adenocarcinoma cell [Anglin 2018]
Variants in Homo sapiens: S256A (the mutant shows 3.51% activity compared to the wild type enzyme) [Holt 2018]; T110A (the mutant shows 2.45% activity compared to the wild type enzyme) [Holt 2018]; T110A/S256A (inactive) [Holt 2018]
pH optimum in Homo sapiens: 6.8 (cytosolic isozyme) [Vessal 1995]; 8 [Guidetti 2007]; 7.5 (assay at, coupled assay with malate dehydrogenase) [Donini 2009]; 8.5 [Jiang 2016]
pH range in Homo sapiens: 6.4-7.2 (cytosolic isozyme) [Vessal 1995]

References:
[Recasens 1980] Recasens, M.; Benezra, R.; Mandel, P. Cysteine sulfinate aminotransferase and aspartate aminotransferase isoenzymes of rat brain. Purification, characterization, and further evidence for identity (1980), Biochemistry, 19, 4583-4589.
[Zhou 1995] Zhou, S.L.; Stump, D.; Kiang, C.L.; Isola, L.M.; Berk, P.D. Mitochondrial aspartate aminotransferase expressed on the surface of 3T3-L1 adipocytes mediates saturable fatty acid uptake (1995), Proc. Soc. Exp. Biol. Med., 208, 263-270.
[Okada 1995] Okada, M.; Ayabe, Y. Effects of aminoguanidine and pyridoxal phosphate on glycation reaction of aspartate aminotransferase and serum albumin (1995), J. Nutr. Sci. Vitaminol., 41, 43-50.
[Vessal 1995] Vessal, M.; Taher, M. Partial purification and kinetic properties of human placental cytosolic aspartate transaminase (1995), Comp. Biochem. Physiol. B, 110, 431-437.
[Kato 1996] Kato, Y.; Asano, Y.; Makar, T.K.; Cooper, A.J. Irreversible inactivation of aspartate aminotransferase by 2-oxoglutaconic acid and its dimethyl ester (1996), J. Biochem., 120, 531-539.
[Mattingly 2000] Mattingly, J.R., Jr.; Yanez, A.J.; Martinez-Carrion, M. The folding of nascent mitochondrial aspartate aminotransferase synthesized in a cell-free extract can be assisted by GroEL and GroES (2000), Arch. Biochem. Biophys., 382, 113-122.
[Artigues 1998] Artigues, A.; Crawford, D.L.; Iriarte, A.; Martinez-Carrion, M. Divergent Hsc70 binding properties of mitochondrial and cytosolic aspartate aminotransferase. Implications for their segregation to different cellular compartments (1998), J. Biol. Chem., 273, 33130-33134.
[Oses-Prieto 2003] Oses-Prieto, J.A.; Bengoechea-Alonso, M.T.; Artigues, A.; Iriarte, A.; Martinez-Carrion, M. The nature of the rate-limiting steps in the refolding of the cofactor-dependent protein aspartate aminotransferase (2003), J. Biol. Chem., 278, 49988-49999.
[Shanti 2004] Shanti, N.D.; Shashikumar, K.C.; Desai, P.V. Influence of proline on rat brain activities of alanine aminotransferase, aspartate aminotransferase and acid phosphatase (2004), Neurochem. Res., 29, 2197-2206.
[Artigues 2006] Artigues, A.; Iriarte, A.; Martinez-Carrion, M. Identification of Hsc70 binding sites in mitochondrial aspartate aminotransferase (2006), Arch. Biochem. Biophys., 450, 30-38.
[Rakhmanova 2006a] Rakhmanova, T.I.; Popova, T.N. Regulation of 2-oxoglutarate metabolism in rat liver by NADP-isocitrate dehydrogenase and aspartate aminotransferase (2006), Biochemistry, 71, 211-217.
[Totan 2006] Totan, A.; Greabu, M.; Totan, C.; Spinu, T. Salivary aspartate aminotransferase, alanine aminotransferase and alkaline phosphatase: possible markers in periodontal diseases? (2006), Clin. Chem. Lab. Med., 44, 612-615.
[Paknejad 2006] Paknejad, M.; Emtiaz, S.; Khoobyari, M.M.; Gharb, M.T.; Yazdi, M.T. Analysis of aspartate aminotransferase and alkaline phosphatase in crevicular fluid from implants with and without peri-implantitis (2006), Implant Dent., 15, 62-69.
[Harenberg 2006] Harenberg, J.; Joerg, I.; Weiss, C. Observations of alanine aminotransferase and aspartate aminotransferase in THRIVE studies treated orally with ximelagatran (2006), Int. J. Toxicol., 25, 165-169.
[Tordjman 2007] Tordjman, J.; Leroyer, S.; Chauvet, G.; Quette, J.; Chauvet, C.; Tomkiewicz, C.; Chapron, C.; Barouki, R.; Forest, C.; Aggerbeck, M.; Antoine, B. Cytosolic aspartate aminotransferase: A new partner in adipocyte glyceroneogenesis and an atypical target of thiazolidinedione (2007), J. Biol. Chem., 282, 23591-23602.
[Guidetti 2007] Guidetti, P.; Amori, L.; Sapko, M.T.; Okuno, E.; Schwarcz, R. Mitochondrial aspartate aminotransferase: a third kynurenate-producing enzyme in the mammalian brain (2007), J. Neurochem., 102, 103-111.
[McKenna 2006] McKenna, M.C.; Hopkins, I.B.; Lindauer, S.L.; Bamford, P. Aspartate aminotransferase in synaptic and nonsynaptic mitochondria: differential effect of compounds that influence transient hetero-enzyme complex (metabolon) formation (2006), Neurochem. Int., 48, 629-636.
[Chang 2005] Chang, M.L.; Yang, C.W.; Chen, J.C.; Ho, Y.P.; Pan, M.J.; Lin, C.H.; Lin, D.Y. Disproportional exaggerated aspartate transaminase is a useful prognostic parameter in late leptospirosis (2005), World J. Gastroenterol., 11, 5553-5556.
[Khedmat 2007] Khedmat, H.; Fallahian, F.; Abolghasemi, H.; Hajibeigi, B.; Attarchi, Z.; Alaeddini, F.; Holisaz, M.T.; Pourali, M.; Sharifi, S.; Zarei, N. Serum gamma-glutamyltransferase, alanine aminotransferase, and aspartate aminotransferase activity in Iranian healthy blood donor men (2007), World J. Gastroenterol., 13, 889-894.
[Artun 2010] Artun, B.; Kueskue-Kiraz, Z.; Gulluoglu, M.; Cevikbas, U.; Kocak-Toker, N.; Uysal, M. The effect of carnosine pretreatment on oxidative stress and hepatotoxicity in binge ethanol administered rats (2010), Hum. Exp. Toxicol., 29, 659-665.
[Katayama 2011] Katayama, R.; Nagata, S.; Iida, H.; Yamagishi, N.; Yamashita, T.; Furuhama, K. Possible role of cysteine-S-conjugate beta-lyase in species differences in cisplatin nephrotoxicity (2011), Food Chem. Toxicol., 49, 2053-2059.
[Donini 2009] Donini, S.; Ferrari, M.; Fedeli, C.; Faini, M.; Lamberto, I.; Marletta, A.S.; Mellini, L.; Panini, M.; Percudani, R.; Pollegioni, L.; Caldinelli, L.; Petrucco, S.; Peracchi, A. Recombinant production of eight human cytosolic aminotransferases and assessment of their potential involvement in glyoxylate metabolism (2009), Biochem. J., 422, 265-272.
[Yang 2016] Yang, Y. Enhancing doxorubicin efficacy through inhibition of aspartate transaminase in triple-negative breast cancer cells (2016), Biochem. Biophys. Res. Commun., 473, 1295-1300.
[Jiang 2016] Jiang, X.; Wang, J.; Chang, H.; Zhou, Y. Recombinant expression, purification and crystallographic studies of the mature form of human mitochondrial aspartate aminotransferase (2016), Biosci. Trends, 10, 79-84.
[Zou 2014] Zou, L.; Zhao, H.; Wang, D.; Wang, M.; Zhang, C.; Xiao, F. Expression and purification of a functional recombinant aspartate aminotransferase (AST) from Escherichia coli (2014), J. Microbiol. Biotechnol., 24, 998-1003.
[Holt 2018] Holt, M.C.; Assar, Z.; Beheshti Zavareh, R.; Lin, L.; Anglin, J.; Mashadova, O.; Haldar, D.; Mullarky, E.; Kremer, D.M.; Cantley, L.C.; Kimmelman, A.C.; Stein, A.J.; Lairson, L.L.; Lyssiotis, C.A. Biochemical characterization and structure-based mutational analysis provide insight into the binding and mechanism of action of novel aspartate aminotransferase inhibitors (2018), Biochemistry, 57, 6604-6614 .
[Anglin 2018] Anglin, J.; Zavareh, R.B.; Sander, P.N.; Haldar, D.; Mullarky, E.; Cantley, L.C.; Kimmelman, A.C.; Lyssiotis, C.A.; Lairson, L.L. Discovery and optimization of aspartate aminotransferase 1 inhibitors to target redox balance in pancreatic ductal adenocarcinoma (2018), Bioorg. Med. Chem. Lett., 28, 2675-2678 .
[Rasool 2020] Rasool, A.; Zulfajri, M.; Gulzar, A.; Hanafiah, M.M.; Unnisa, S.A.; Mahboob, M. In vitro effects of cobalt nanoparticles on aspartate aminotransferase and alanine aminotransferase activities of wistar rats (2020), Biotechnol. Rep., 26, e00453 .
[Jia 2017] Jia, Y.; Lu, L.; Yuan, C.; Feng, S.; Zhu, M. Aspartate aminotransferase is potently inhibited by copper complexes Exploring copper complex-binding proteome (2017), J. Inorg. Biochem., 170, 46-54 .
[Zareei 2017] Zareei, S.; Boojar, M.M.A.; Amanlou, M. Inhibition of liver alanine aminotransferase and aspartate aminotransferase by hesperidin and its aglycone hesperetin An in vitro and in silico study (2017), Life Sci., 178, 49-55 .